Pathway figure: Bioenergetics-EMT-cancer initiating cell axis in the pathogenesis of epithelium-originated carcinomas: a roadmap in the pursuit of targeted chemo-prevention
Paper: Repositioning chloroquine and metformin to eliminate cancer stem cell traits in pre-malignant lesions. Alejandro Vazquez-Martin, et al. Drug Resist Updat. ;14(0):212-223. PMC3742095, F2

Caption: The bioenergetics-EMT-cancer initiating cell axis in the pathogenesis of epithelium-originated carcinomas: a roadmap in the pursuit of targeted chemo-prevention. Convergence of EMT-driven acquisition of stem cell traits with bioenergetics stress-induced autophagy in pre-malignant phenotypes may yield cancer-initiating cells that efficiently couple invasive/metastatic spread to the bypass of metabolic stress- and oncogene-induced cellular senescence. Overgrowth in intraepithelial pre-malignant lesions with an increased autophagic activity may be taken as the expansion of hypoxia-adapted, EMT-enriched CSCs populations with increased metabolic demands and, presumably, of aggressive behaviour. Drugs such as chloroquine and metformin able to simultaneously modulate the RB tumour suppressor pathway, the EMT phenomenon and/or the autophagy machinery can deliver a multiple inhibitory effect to efficiently prevent invasive progression of pre-malignant lesions (C: chloroquine; M: metformin; RB: retinoblastoma).
